Pathway: dUMP biosynthesis
Organism: Psychrobacter arcticus (strain DSM 17307 / VKM B-2377 / 273-4)

Class: Pyrimidine metabolism

Sub-pathway: dUMP from dCTP (dUTP route)
Step 1 of 2: dCTP deaminase, gene dcd (Psyc_1425), UniProt Q4FRT5, EC 3.5.4.13
  dCTP + H2O + H(+) = dUTP + NH4(+) [RHEA:22680]
  Evidence for the pathway: by sequence model
Step 2 of 2: Deoxyuridine 5'-triphosphate nucleotidohydrolase, gene dut (Psyc_0581), UniProt Q4FU67, EC 3.6.1.23
  dUTP + H2O = dUMP + diphosphate + H(+) [RHEA:10248]
  Cofactors: Mg(2+)
  Function: This enzyme is involved in nucleotide metabolism: it produces dUMP, the immediate precursor of thymidine nucleotides and it decreases the intracellular concentration of dUTP so that uracil cannot be incorporated into DNA.
  Evidence for the pathway: by sequence model
